Canx: innate immunity interactions
Curated in InnateDB. Organism: Mus musculus.

Pla2g2a physically associates with Canx (physical association). anti bait coimmunoprecipitation, pancreatic islet, PMID 20732873